A drug

Properties
- Formula: C13H18ClNO
- Exact mass: 239.1077
- Mol weight: 239.74

Efficacy
- Antidepressant, Noradrenalin and dopamine reuptake inhibitor

Targets
- SLC6A2 (NAT1)
- SLC6A3 (DAT1)

Pathways of the targets
- Synaptic vesicle cycle (hsa04721)
- Dopaminergic synapse (hsa04728)

Class
- Neuropsychiatric agent
- DG03059  Noradrenalin and dopamine reuptake inhibitor (NDRI)

Name of this drug: Bupropion (INN)
KEGG drug D07591

Classification
- Anatomical Therapeutic Chemical (ATC) classification > N NERVOUS SYSTEM > N06 PSYCHOANALEPTICS > N06A ANTIDEPRESSANTS > N06AX Other antidepressants > N06AX12 Bupropion
- Drug groups > Neuropsychiatric agent > DG03059  Noradrenalin and dopamine reuptake inhibitor (NDRI) > DG00957  Bupropion
- Target-based classification of drugs > Transporters > Solute carrier family > SLC6 > SLC6A2 (NAT1)
- Target-based classification of drugs > Transporters > Solute carrier family > SLC6 > SLC6A3 (DAT1)

Comment
- Same as: C06860
- ATC code: N06AX12
- Chemical structure group: DG00957
- Product (DG00957): D00817<US> D07938<US>
- Product (mixture): D10751<US>

Cross-references
- CAS: 34911-55-2
- PubChem: 51091903
- ChEBI: 3219
- LigandBox: D07591
- J-GLOBAL: J252.824J
